Pathway figure: The CLA-regulated biological pathway during carcinogenic, adipose, diabetic, and cardiovascular diseases
Paper: Physiologically Active Molecules and Functional Properties of Soybeans in Human Health—A Current Perspective. Il-Sup Kim, et al. Int J Mol Sci. 2021 Apr;22(8):4054. PMC8071044, F15
Possible Homo sapiens genes, matched automatically to the figure's text: SMDT1, RXRB, RXRG, RXRA

Caption: Schematic illustration of the CLA-regulated biological pathway during carcinogenic, adipose, diabetic, and cardiovascular diseases. CLA conjugated to nuclear receptors such as PPARs combines with a counterpart nuclear receptor named RXR to transcriptionally downregulate the target genes related to lipid metabolism including cellular differentiation of adipocytes, cancer cells, inflammatory cells, and pancreatic cells []. CLA, conjugated linoleic acid; PPAR, peroxisome proliferator-activated receptor; PPRE, peroxisome proliferator responsive element; RXR, retinoid X receptor. Figure adapted from Yang, B. et al. [].
